# TRIP11
Type: protein
Organism: Homo sapiens
Identifier: Q15643
Protein name: Thyroid receptor-interacting protein 11

Curated causal relations that act on it:
- RAB2A (Ras-related protein Rab-2A) up-regulates the activity of TRIP11 by binding.
  Evidence (PMID 25473115; Homo sapiens, HeLa cell): Vesicle-associated Rab2 then mediates attachment to the Rab2 binding site within the central coiled-coil region of GMAP-210, bringing the vesicle into closer proximity to the target membrane. GMAP-210 function in vivo is dependent upon its ability to tether membranes, which is mediated exclusively by the amino-terminal ALPS motif. Binding to Rab2 is also important for GMAP-210 function, although it is dispensable for tethering per se.
- RB1 (Retinoblastoma-associated protein) down-regulates TRIP11 by binding.
  Evidence (PMID 9256431; Homo sapiens): The wild-type rb is able to interact with the rb-binding domain of trip230 / rb represses trip230-mediated activation of tr-regulated transcription.